a (2E)-11-methyldodec-2-enoyl-[acp] (cpd48409) in ModelSEED biochemistry

formula C27H48N3O9PR2S, charge 0; SMILES *[NH2+][C@@H](COP(=O)([O-])OCC(C)(C)[C@@H](O)C(=O)NCCC(=O)NCCSC(=O)/C=C/CCCCCCCC(C)C)C(*)=O

Synonyms: a (2E)-11-methyldodec-2-enoyl-[acyl-carrier protein]

MetaCyc 11-Methyl-Dodec-2-enoyl-ACPs

Formed in:
- a (3R)-3-hydroxy-11-methyldodecanoyl-[acp] <=> H2O + a (2E)-11-methyldodec-2-enoyl-[acp] (rxn57566)
- NAD + an 11-methyldodecanoyl-[acp] <=> NADH + H+ + a (2E)-11-methyldodec-2-enoyl-[acp] (rxn57846)
- NADP + an 11-methyldodecanoyl-[acp] <=> NADPH + H+ + a (2E)-11-methyldodec-2-enoyl-[acp] (rxn58123)